MNXR203908: reaction in the MetaNetX namespace

Reaction: (2S,3S)-2-methylcitrate [side 1] = (2S,3S)-2-methylcitrate [side 2]
Mass and charge balanced. Transport between compartments.
Compounds:
- (2S,3S)-2-methylcitrate (MNXM1108544; chebi:58853), C7H7O7, charge -3, SMILES C[C@H](C(=O)[O-])[C@@](O)(CC(=O)[O-])C(=O)[O-]

The same reaction in each source database:
- VMH 2MCITt: 2-methylcitrate(3-) [cytosol] => 2-methylcitrate(3-) [extracellular]
